MNXR132479: 13938

Reaction: PMF [side 1] + glycerol [side 2] = PMF [side 2] + glycerol [side 1]
Mass and charge balanced. Transport between compartments.

The same reaction in each source database:
- SABIO-RK 13938#2 (13938): H+ [outside] + Glycerol [inside] <=> H+ [inside] + Glycerol [outside]
